Pathway figure: Transcriptomic and metabolomic-based revelation of the effect of fresh corn extract on meat quality of Jingyuan chicken
Paper: Transcriptomic and metabolomic-based revelation of the effect of fresh corn extract on meat quality of Jingyuan chicken. Jinli Tian, et al. Poult Sci. 2025 Feb;104(2). PMC11795593, F7
Automatic matches of the figure's words to Homo sapiens gene names (unchecked): CERS6, SPHK1, SGMS2

Caption: Analysis of key pathways, metabolites and genes regulating meat quality and flavour formation in Jingyuan chickens through the KEGG pathway
